The JAK/STAT signaling in prostate cancer
Dissecting Major Signaling Pathways throughout the Development of Prostate Cancer. Henrique B. da Silva, et al. Prostate Cancer. 2013;2013:920612. PMC3657461, F4

The JAK/STAT signaling in prostate cancer. (1) The JAK/STAT pathway has been found constitutively activated in PCa cells, leading to induction of tumor cell proliferation and apoptosis inhibition mediated by STAT3 activation. (2) BRCA1/2 is required for DNA repair in normal cells. However, in PCa, BRCA1 can bind STAT3 to promote JAK/STAT3 activation. (3) AR is a well-characterized cross-talk pathway in PCa. When activated, AR can bind to STAT3 leading to the activation of JAK/STAT cascade, being important in the induction of cell proliferation and apoptosis inhibition. (4) Under stress conditions, ATF3 is activated and plays a crucial role in the maintenance of cell integrity and homeostasis. ATF3 does so by interacting with AR, leading to inhibition of androgen signaling and, consequently, the inhibition of cell proliferation. However, ATF3 is downregulated in PCa cells, suggesting that this pathway provides an important mechanism of defense against cancer. (5) Similarly, C/EBPδ is required to inhibit cell proliferation by binding to STAT3. Nevertheless, C/EBPδ is typically downregulated in PCa, and, therefore, it could be used as an strategy in the development of therapeutic drugs against PCa growth.

Candidate Homo sapiens genes, from OCR of the figure and alias matching: IL6, JAK2, STAT3, BRCA1, AR, ATF3
